Organism: Homo sapiens

Regulation collected from pathway and interaction resources:
CSNK2A1 (Casein kinase II subunit alpha) inhibits [this gene product] [HPRD, HPRD-phos, PhosphoSite, SIGNOR, SPIKE, iPTMnet, phosphoELM; PMID 17088250, 18669648, 20068231, 20166139, 17145710]
PRKACA (cAMP-dependent protein kinase catalytic subunit alpha) inhibits [this gene product] [HPRD, HPRD-phos, PhosphoSite, SIGNOR, iPTMnet, phosphoELM; PMID 17088250, 18669648, 20068231, 20166139, 9798950]
IKBKE (Inhibitor of nuclear factor kappa-B kinase subunit epsilon) acts on [this gene product] [PhosphoPoint, SPIKE; PMID 14743216, 17145710]
MAP3K3 (Mitogen-activated protein kinase kinase kinase 3) acts on [this gene product] [PhosphoPoint, SPIKE; PMID 14743216, 17145710]
MAPK14 (Mitogen-activated protein kinase 14) acts on [this gene product] [NetworKIN, SPIKE; PMID 17570479, 20936779]
RIPK3 (Receptor-interacting serine/threonine-protein kinase 3) acts on [this gene product] [PhosphoPoint, SPIKE; PMID 14743216, 17145710]
ANK3 (Ankyrin-3) activates [this gene product] [SIGNOR; PMID 17620337]
CASP3 (Caspase-3) activates (majority of sources) or inhibits [this gene product] [Cui2007, ELM, Wang; PMID 9712874]
MAP3K8 (Mitogen-activated protein kinase kinase kinase 8) acts on [this gene product] [PhosphoPoint, SPIKE; PMID 17145710]
PJA1 (E3 ubiquitin-protein ligase Praja-1) inhibits [this gene product] [NetPath, SIGNOR, SPIKE; PMID 16247473]
TGFBR1 (TGF-beta receptor type-1) activates [this gene product] [SIGNOR, Wang; PMID 12543979]
Signalling regulators without a cited paper, each activates [this gene product]: TGFB1, TGFB2, TGFB3, TGFBR2 [Wang]
FOXP3 (Forkhead box protein P3) regulates transcription of [this gene product] [HTRIdb; PMID 20554955]
hsa-miR-145 targets the mRNA of [this gene product] [miRTarBase; PMID 25354783]
Phosphorylation at Thr346 by PRKACA [KEA; PMID 9798950]
Phosphorylation at Ser2110 by CSNK2A1 [HPRD, KEA, PhosphoSite, SIGNOR; PMID 17088250, 20068231]
Phosphorylation at Thr2159 by CSNK2A1 [HPRD, KEA, PhosphoSite, SIGNOR, phosphoELM; PMID 17088250, 18669648, 20068231, 20166139]; PRKACA [HPRD, KEA, PhosphoSite, SIGNOR, phosphoELM; PMID 17088250, 18669648, 20068231, 20166139]
Binding partners, no direction known: APC [SPIKE; PMID 20936779]; ATF7IP [HPRD, SPIKE; PMID 15231748]; CDC5L [HINT, IntAct, Lit-BM-17, SPIKE; PMID 20467437, 17043677, 31413325, 17145710]; CEP63 [HINT, SPIKE; PMID 35709258, 17145710]; DISC1 [IntAct, SPIKE; PMID 17043677, 31413325, 17145710]; GRB2 [HINT, Lit-BM-17, SPIKE; PMID 12577067, 20936779, 17145710]; MEF2C [SPIKE; PMID 20936779]; NF2 [HINT, HPRD, IntAct, Lit-BM-17; PMID 11535133, 9537418, 11779178]; PACSIN1 [SPIKE; PMID 20936779]; PLCB1 [SPIKE; PMID 20936779]; PLEKHA5 [SPIKE; PMID 20936779]; PYGO1 [SPIKE; PMID 20936779]; RINT1 [HPRD, SPIKE; PMID 16169070, 17145710]; SMAD3 [HPRD, NetPath, SPIKE, Wang; PMID 12543979]; SMAD4 [HPRD, NetPath, SPIKE; PMID 12543979]; SMAD9 [HPRD, SPIKE; PMID 15231748]; SNCA [BioGRID, HINT; PMID 18614564, 22771809]; SPTA1 [Lit-BM-17, SPIKE; PMID 12820899, 17145710]; SPTAN1 [BioGRID, HINT, HPRD, IntAct, Lit-BM-17, SPIKE; PMID 12820899, 17607528, 30021884, 17088250, 17145710]; [this gene product] [BioGRID, HINT, NetPath; PMID 21866423, 19098307, 12543979]; SREBF2 [SPIKE; PMID 20936779]; STAT1 [SPIKE; PMID 20936779]

Intercellular roles and location: ecm, intracellular, plasma membrane
NetPath pathways: Transforming growth factor beta (TGF-beta) receptor

Target: SPTBN1
Identifier: Q01082
Protein name: Spectrin beta chain, non-erythrocytic 1